Organism: Mus musculus

Ligands in cell-cell communication lists:
- Proc (Vitamin K-dependent protein C): listed by CellChatDB v2; [this receptor] signalling; secreted signaling; PMID 35320720

Receptor: Procr+Hsp90aa1